Ndufs2 (MGI:MGI:2385112)
Organism: Mus musculus
Type: Gene Ontology causal activity model

Other statements:
- Ndufs2 (located in mitochondrion (part of brain)) [high throughput direct assay: PMID 14651853]
- Ndufs2 (located in mitochondrion (part of heart)) [high throughput direct assay: PMID 14651853]
- Ndufs2 (located in mitochondrion (part of liver)) [high throughput direct assay: PMID 14651853]
- Ndufs2 (located in mitochondrion (part of metanephros)) [high throughput direct assay: PMID 14651853]
- Ndufs2 (located in mitochondrion) [high throughput direct assay: PMID 18614015]